DNA polymerase alpha catalytic subunit (gene POLA1, UniProt P09884, HMDBP00951, locus Xp22.1-p21.3); also called DNA polymerase alpha catalytic subunit p180

Organism: Homo sapiens
Type: enzyme
EC: 2.7.7.7
Location: Nucleus
General function: Involved in nucleotide binding
Specific function: Plays an essential role in the initiation of DNA replication. During the S phase of the cell cycle, the DNA polymerase alpha complex (composed of a catalytic subunit POLA1/p180, a regulatory subunit POLA2/p70 and two primase subunits PRIM1/p49 and PRIM2/p58) is recruited to DNA at the replicative forks via direct interactions with MCM10 and WDHD1. The primase subunit of the polymerase alpha complex initiates DNA synthesis by oligomerising short RNA primers on both leading and lagging strands. These primers are initially extended by the polymerase alpha catalytic subunit and subsequently transferred to polymerase delta and polymerase epsilon for processive synthesis on the lagging and leading strand, respectively. The reason this transfer occurs is because the polymerase alpha has limited processivity and lacks intrinsic 3' exonuclease activity for proofreading error, and therefore is not well suited for replicating long complexes.
Domains: DNA_pol_B (PF00136), DNA_pol_B_exo (PF03104), zf-DNA_Pol (PF08996), DNA_pol_alpha_N (PF12254)

Reactions:
Deoxynucleoside triphosphate + DNA(n) = Pyrophosphate + DNA(n + 1) (experimental data)
reaction R00375 (experimental data)
reaction R00376 (experimental data)
reaction R00377 (experimental data)
reaction R00378 (experimental data)

Associated metabolites:
Pyrophosphate; dCTP; Thymidine 5'-triphosphate; dGTP; Deoxyadenosine triphosphate; Phosphate; Cladribine (PMID 19576186, 16316309, 9923554, 14722255); Clofarabine (PMID 17139284, 17016423, 20631817, 15230627, 18780321, 18728851, 17852710, 19519505, 19576186); Fludarabine (PMID 17139284, 17016423, 19519505, 19325518, 17168705); Nelarabine (PMID 91427, 18035189, 18473971, 12750168)

Pathways:
DNA replication (map03030); Purine metabolism (map00230); Pyrimidine metabolism (map00240)

Gene Ontology:
Biological process: virus-host interaction; cell proliferation; S phase of mitotic cell cycle; telomere maintenance via recombination; telomere maintenance via semi-conservative replication; lagging strand elongation; double-strand break repair via nonhomologous end joining; DNA replication initiation; M/G1 transition of mitotic cell cycle; DNA replication, synthesis of RNA primer; leading strand elongation; regulation of transcription involved in G1/S phase of mitotic cell cycle; translesion synthesis
Cellular component: cytoplasm; nucleolus; nucleoplasm; nuclear matrix; alpha DNA polymerase:primase complex; nuclear envelope
Component: organelle; membrane-bounded organelle; intracellular membrane-bounded organelle; nucleus
Function: binding; nucleotide binding; catalytic activity; transferase activity; transferase activity, transferring phosphorus-containing groups; nucleoside binding; nucleic acid binding; dna binding; nucleotidyltransferase activity; dna polymerase activity; dna-directed dna polymerase activity
Molecular function: nucleotide binding; metal ion binding; 4 iron, 4 sulfur cluster binding; chromatin binding; DNA binding; nucleoside binding; double-stranded DNA binding; 3'-5' exonuclease activity; DNA-directed DNA polymerase activity; purine nucleotide binding; pyrimidine nucleotide binding
Process: metabolic process; nitrogen compound metabolic process; cellular nitrogen compound metabolic process; nucleobase, nucleoside, nucleotide and nucleic acid metabolic process; macromolecule metabolic process; cellular macromolecule metabolic process; dna metabolic process; dna replication

References:
PMID 18669648, PMID 19690332, PMID 19413330, PMID 19007248, PMID 9518481, PMID 3359994, PMID 2005899, PMID 2243771, PMID 3025630, PMID 7644508, PMID 9214288, PMID 19608746, PMID 14499601